sabeluzole
Felis catus, Comparative Toxicogenomics Database, MeSH C055163

Effects on cell and tissue processes:
- sabeluzole results in increased anoxia protection (PMID 1881199)
